Riboflavin biosynthesis in Escherichia coli (strain 55989 / EAEC)

Class: Cofactor biosynthesis

Sub-pathway: 2-hydroxy-3-oxobutyl phosphate from D-ribulose 5-phosphate
Step 1 of 1: 3,4-dihydroxy-2-butanone 4-phosphate synthase, gene ribB (EC55989_3457), UniProt B7LGI1, EC 4.1.99.12
  D-ribulose 5-phosphate = (2S)-2-hydroxy-3-oxobutyl phosphate + formate + H(+) [RHEA:18457]
  Cofactors: Mg(2+), Mn(2+)
  Evidence for the pathway: by sequence model

Sub-pathway: 5-amino-6-(D-ribitylamino)uracil from GTP
Step 1 of 4: GTP cyclohydrolase-2, gene ribA (EC55989_1438), UniProt B7L4B3, EC 3.5.4.25
  GTP + 4 H2O = 2,5-diamino-6-hydroxy-4-(5-phosphoribosylamino)-pyrimidine + formate + 2 phosphate + 3 H(+) [RHEA:23704]
  Cofactors: Zn(2+)
  Evidence for the pathway: by sequence model

Sub-pathway: riboflavin from 2-hydroxy-3-oxobutyl phosphate and 5-amino-6-(D-ribitylamino)uracil
Step 1 of 2: 6,7-dimethyl-8-ribityllumazine synthase, gene ribH (EC55989_0425), UniProt B7L649, EC 2.5.1.78
  (2S)-2-hydroxy-3-oxobutyl phosphate + 5-amino-6-(D-ribitylamino)uracil = 6,7-dimethyl-8-(1-D-ribityl)lumazine + phosphate + 2 H2O + H(+) [RHEA:26152]
  Function: Catalyzes the formation of 6,7-dimethyl-8-ribityllumazine by condensation of 5-amino-6-(D-ribitylamino)uracil with 3,4-dihydroxy-2-butanone 4-phosphate. This is the penultimate step in the biosynthesis of riboflavin.
  Evidence for the pathway: by sequence model
